Curated chemical-gene interactions, Comparative Toxicogenomics Database
Organism: Homo sapiens

Interactions in context:
- Acetylcysteine inhibits the reaction [the compound results in increased activity of MMP9 protein] (PMID 17015178)
- Glutathione inhibits the reaction [the compound results in increased activity of MMP9 protein] (PMID 17015178)

Compound: 4-aminophenylmercuriacetate (MeSH C010024)
